Organism: Homo sapiens

Ligands in cell-cell communication lists:
- (-)-alpha-Narcotine: listed by MetaLinksDB; metabolite binding; score 900
- (±)-alpha-Narcotine: listed by MetaLinksDB; metabolite binding; score 900
- 2-Ethylpyrazine: listed by MetaLinksDB; metabolite binding; score 900
- AGT (Angiotensinogen): listed by NicheNet v1; predicted
- APLN (Apelin): listed by NicheNet v1; predicted
- Amygdalin: listed by MetaLinksDB; metabolite binding; score 910
- Arbutin: listed by MetaLinksDB; metabolite binding; score 900
- C5 (Complement C5): listed by NicheNet v1; predicted
- CCL19 (C-C motif chemokine 19): listed by NicheNet v1; predicted
- CCL20 (C-C motif chemokine 20): listed by NicheNet v1; predicted
- CCL21 (C-C motif chemokine 21): listed by NicheNet v1; predicted
- CCL25 (C-C motif chemokine 25): listed by NicheNet v1; predicted
- CCL27 (C-C motif chemokine 27): listed by NicheNet v1; predicted
- CCL28 (C-C motif chemokine 28): listed by NicheNet v1; predicted
- CCL5 (C-C motif chemokine 5): listed by NicheNet v1; predicted
- CORT (Cortistatin): listed by NicheNet v1; predicted
- CXCL10 (C-X-C motif chemokine 10): listed by NicheNet v1; predicted
- CXCL11 (C-X-C motif chemokine 11): listed by NicheNet v1; predicted
- CXCL12 (Stromal cell-derived factor 1): listed by NicheNet v1; predicted
- CXCL13 (C-X-C motif chemokine 13): listed by NicheNet v1; predicted
- CXCL16 (C-X-C motif chemokine 16): listed by NicheNet v1; predicted
- CXCL2 (C-X-C motif chemokine 2): listed by NicheNet v1; predicted
- CXCL3 (C-X-C motif chemokine 3): listed by NicheNet v1; predicted
- CXCL5 (C-X-C motif chemokine 5): listed by NicheNet v1; predicted
- CXCL6 (C-X-C motif chemokine 6): listed by NicheNet v1; predicted
- CXCL9 (C-X-C motif chemokine 9): listed by NicheNet v1; predicted
- Coumarin: listed by MetaLinksDB; metabolite binding; score 900
- GAL (Galanin peptides): listed by NicheNet v1; predicted
- INSL5 (Insulin-like peptide INSL5): listed by NicheNet v1; predicted
- Isohumulone A: listed by MetaLinksDB; metabolite binding; score 900
- NPY (Pro-neuropeptide Y): listed by NicheNet v1; predicted
- PDYN (Proenkephalin-B): listed by NicheNet v1; predicted
- PENK (Proenkephalin-A): listed by NicheNet v1; predicted
- PF4 (Platelet factor 4): listed by NicheNet v1; predicted
- PMCH (Pro-MCH): listed by NicheNet v1; predicted
- PNOC (Prepronociceptin): listed by NicheNet v1; predicted
- POMC (Pro-opiomelanocortin): listed by NicheNet v1; predicted
- PPBP (Platelet basic protein): listed by NicheNet v1; predicted
- PPY (Pancreatic polypeptide prohormone): listed by NicheNet v1; predicted
- PYY (Peptide YY): listed by NicheNet v1; predicted
- Quassin: listed by MetaLinksDB; metabolite binding; score 900
- RLN3 (Relaxin-3): listed by NicheNet v1; predicted
- SAA1 (Serum amyloid A-1 protein): listed by NicheNet v1; predicted
- SST (Somatostatin): listed by NicheNet v1; predicted

Receptor: TAS2R13
Protein name: Taste receptor type 2 member 13